Pathway: protein ubiquitination
Organism: Kluyveromyces lactis (strain ATCC 8585 / CBS 2359 / DSM 70799 / NBRC 1267 / NRRL Y-1140 / WM37) (Yeast) (Candida sphaerica)

Class: Protein modification

Member: E3 ubiquitin-protein ligase BRE1, gene BRE1 (KLLA0B02981g), UniProt Q6CWM4, EC 2.3.2.27
  S-ubiquitinyl-[E2 ubiquitin-conjugating enzyme]-L-cysteine + [acceptor protein]-L-lysine = [E2 ubiquitin-conjugating enzyme]-L-cysteine + N(6)-ubiquitinyl-[acceptor protein]-L-lysine.
  Location: Nucleus
Member: Ubiquitin-conjugating enzyme E2 enzyme activator PEX22, gene PEX22 (KLLA0F00308g), UniProt Q6CLU6
  Location: Peroxisome membrane; Single-pass membrane protein; Cytoplasmic side
  Function: Assists in the ubiquitination of peroxisomal proteins by anchoring ubiquitin-conjugating enzyme E2 PEX4 to the peroxisomal membrane. Also stimulates PEX4 enzymatic activity.
  Evidence for the pathway: by similarity
Member: Postreplication repair E3 ubiquitin-protein ligase RAD18, gene RAD18 (KLLA0C08756g), UniProt Q6CTZ8, EC 2.3.2.27
  S-ubiquitinyl-[E2 ubiquitin-conjugating enzyme]-L-cysteine + [acceptor protein]-L-lysine = [E2 ubiquitin-conjugating enzyme]-L-cysteine + N(6)-ubiquitinyl-[acceptor protein]-L-lysine.
  Location: Nucleus
  Evidence for the pathway: by similarity
Member: DNA-dependent ATPase/E3 ubiquitin-protein ligase RAD5, gene RAD5 (KLLA0F17479g), UniProt Q6CJM4, EC 2.3.2.27, 3.6.4.-
  S-ubiquitinyl-[E2 ubiquitin-conjugating enzyme]-L-cysteine + [acceptor protein]-L-lysine = [E2 ubiquitin-conjugating enzyme]-L-cysteine + N(6)-ubiquitinyl-[acceptor protein]-L-lysine. PMID:33436623
  ATP + H2O => ADP + phosphate + H(+) [RHEA:13065] PMID:33436623
  Cofactors: Mg(2+), Mn(2+), Ca(2+)
  Location: Nucleus. Chromosome
  Function: Promotes two parallel branches of the DNA damage tolerance (DDT) pathway (also known as the post-replication repair (PRR) pathway) that bypass replication-blocking lesions without removing them; the translesion DNA synthesis (TLS) branch and the template-switching (TS) branch (By similarity). Catalyzes the 'Lys-63'-linked polyubiquitination of monoubiquitinated POL30/PCNA (PubMed:33436623). Exhibits a dsDNA-dependent ATPase activity (PubMed:33436623). Also binds ssDNA (PubMed:33436623).
Member: Ubiquitin-conjugating enzyme E2 2, gene UBC2 (KLLA0C05632g), UniProt Q6CUD9, EC 2.3.2.23
  S-ubiquitinyl-[E1 ubiquitin-activating enzyme]-L-cysteine + [E2 ubiquitin-conjugating enzyme]-L-cysteine = [E1 ubiquitin-activating enzyme]-L-cysteine + S-ubiquitinyl-[E2 ubiquitin-conjugating enzyme]-L-cysteine.
  Location: Cytoplasm. Nucleus
  Function: E2 ubiquitin-conjugating enzyme that accepts ubiquitin from the ubiquitin-activating enzyme E1 and transfers it to a E3 ubiquitin-protein ligase. Plays a role in transcription regulation by catalyzing the monoubiquitination of histone H2B to form H2BK123ub1. H2BK123ub1 gives a specific tag for epigenetic transcriptional activation and is also a prerequisite for H3K4me and H3K79me formation. Together with the E3 enzyme RAD18, monoubiquitinates PCNA on 'Lys-164', to promote two parallel branches of the DNA damage tolerance (DDT) pathway (also known as the post-replication repair (PRR) pathway) that bypasses replication-blocking lesions without removing them; PCNA monoubiquitination promotes the translesion synthesis (TLS) pathway and leads to the recruitment of translesion polymerases for lesion bypass, whereas further PCNA polyubiquitination promotes template-switching (TS) to the newly synthesized sister chromatid for synthesis past the lesion. Also involved in the N-end rule-dependent protein degradation and in sporulation (By similarity).
  Evidence for the pathway: by sequence model
Member: Ubiquitin-conjugating enzyme E2 6, gene UBC6 (KLLA0E20493g), UniProt Q6CMG6, EC 2.3.2.23
  S-ubiquitinyl-[E1 ubiquitin-activating enzyme]-L-cysteine + [E2 ubiquitin-conjugating enzyme]-L-cysteine = [E1 ubiquitin-activating enzyme]-L-cysteine + S-ubiquitinyl-[E2 ubiquitin-conjugating enzyme]-L-cysteine.
  Location: Endoplasmic reticulum membrane
  Function: Catalyzes the covalent attachment of ubiquitin to other proteins. Functions in degradation of misfolded or regulated proteins localized in the endoplasmic reticulum (ER) lumen or membrane via the ubiquitin-proteasome system. Cognate E2 conjugating enzyme for the DOA10 ubiquitin ligase complex, which is part of the ERAD-C pathway responsible for the rapid degradation of membrane proteins with misfolded cytoplasmic domains.
  Evidence for the pathway: by sequence model
Member: E3 ubiquitin-protein ligase UBR1, gene UBR1 (KLLA0F15334g), UniProt O60014, EC 2.3.2.27
  S-ubiquitinyl-[E2 ubiquitin-conjugating enzyme]-L-cysteine + [acceptor protein]-L-lysine = [E2 ubiquitin-conjugating enzyme]-L-cysteine + N(6)-ubiquitinyl-[acceptor protein]-L-lysine.
  Function: Ubiquitin ligase protein which is a component of the N-end rule pathway. Recognizes and binds to proteins bearing specific N-terminal residues that are destabilizing according to the N-end rule, leading to their ubiquitination and subsequent degradation.
